Protein neddylation in Bos taurus (Bovine)

Class: Protein modification

Member: NEDD8-conjugating enzyme UBE2F, gene UBE2F, UniProt Q1RMW1, EC 2.3.2.34
  [E1 NEDD8-activating enzyme]-S-[NEDD8 protein]-yl-L-cysteine + [E2 NEDD8-conjugating enzyme]-L-cysteine = [E1 NEDD8-activating enzyme]-L-cysteine + [E2 NEDD8-conjugating enzyme]-S-[NEDD8-protein]-yl-L-cysteine.
  Function: Accepts the ubiquitin-like protein NEDD8 from the UBA3-NAE1 E1 complex and catalyzes its covalent attachment to other proteins. Together with the E3 ubiquitin ligase RNF7/RBX2, specifically neddylates cullin-5 (CUL5). Does not neddylate CUL1, CUL2, CUL3, CUL4A or CUL4B. Mediates neddylation of the CUL9-RBX1 complex (By similarity).
  Evidence for the pathway: by similarity
Member: NEDD8-conjugating enzyme Ubc12, gene UBE2M, UniProt A3KN22, EC 2.3.2.34
  [E1 NEDD8-activating enzyme]-S-[NEDD8 protein]-yl-L-cysteine + [E2 NEDD8-conjugating enzyme]-L-cysteine = [E1 NEDD8-activating enzyme]-L-cysteine + [E2 NEDD8-conjugating enzyme]-S-[NEDD8-protein]-yl-L-cysteine.
  Function: Accepts the ubiquitin-like protein NEDD8 from the UBA3-NAE1 E1 complex and catalyzes its covalent attachment to other proteins. The specific interaction with the E3 ubiquitin ligase RBX1, but not RBX2, suggests that the RBX1-UBE2M complex neddylates specific target proteins, such as CUL1, CUL2, CUL3 and CUL4. Involved in cell proliferation.
